Reaction: 6'-beta-hydroxy-lovastatin lactone form [side 1] = 6'-beta-hydroxy-lovastatin lactone form [side 2]
Mass and charge balanced. Transport between compartments.
Compounds:
- 6'-beta-hydroxy-lovastatin lactone form (MNXM744463; biggM:6hlvst), C24H36O6, charge 0, SMILES CCC(C)C(=O)OC1CC(C)(O)C=C2C=CC(C)C(CCC3CC(O)CC(=O)O3)C21

The same reaction in each source database:
- BiGG: 6'-beta-hydroxy-lovastatin lactone form [cytosol] = 6'-beta-hydroxy-lovastatin lactone form [endoplasmic reticulum]
- BiGG: 6'-beta-hydroxy-lovastatin lactone form [cytosol] = 6'-beta-hydroxy-lovastatin lactone form [extracellular]
- BiGG: 6'-beta-hydroxy-lovastatin lactone form [model boundary] = 6'-beta-hydroxy-lovastatin lactone form [extracellular]
- VMH: 6-beta-hydroxy-lovastatin lactone form [endoplasmic reticulum] => 6-beta-hydroxy-lovastatin lactone form [cytosol]
- VMH: 6-beta-hydroxy-lovastatin lactone form [extracellular] => 6-beta-hydroxy-lovastatin lactone form [cytosol]

Names: Uptake of 6-beta-hydroxy-lovastatin by hepatocytes; Exchange reaction for 6-beta-hydroxy-lovastatin in portal blood

Source identifiers: BiGG 6HLVSTitr, BiGG 6HLVSTthep, BiGG EX_6hlvst_e, VMH 6HLVSTitr, VMH 6HLVSTthep
MetaNetX MNXR156406
